Organism: Sinorhizobium fredii (strain NBRC 101917 / NGR234)

Member: Cyclic pyranopterin monophosphate synthase, gene moaC (NGR_c14580), UniProt C3MCF1, EC 4.6.1.17
  (8S)-3',8-cyclo-7,8-dihydroguanosine 5'-triphosphate = cyclic pyranopterin phosphate + diphosphate [RHEA:49580]
  Function: Catalyzes the conversion of (8S)-3',8-cyclo-7,8-dihydroguanosine 5'-triphosphate to cyclic pyranopterin monophosphate (cPMP).
  Evidence for the pathway: by sequence model

Pathway: molybdopterin biosynthesis (cofactor biosynthesis) in Sinorhizobium fredii (strain NBRC 101917 / NGR234).
